# FNDC11
Organism: Homo sapiens
Identifier: Q9BVV2
Protein name: Fibronectin type III domain-containing protein 11

Regulation collected from pathway and interaction resources:
- Binding partners, no direction known: CALCOCO2 [HPRD, IntAct; PMID 16189514, 25416956]; CDA [HuRI, IntAct; PMID 25416956, 32296183]; GPBP1 [HuRI, IntAct; PMID 25416956, 29892012, 31515488, 32296183]; MAGEA12 [HuRI, IntAct; PMID 25416956, 32296183]

Intercellular roles and location: intracellular